One subsystem of Curated model of A. baumannii ATCC 19606 (BioModels MODEL2406250008), a genome-scale metabolic model of Acinetobacter baumannii ATCC 19606 = CIP 70.34 = JCM 6841: 55 reactions and 91 genes.

1. Succinate:CoA ligase (ADP-forming), EC 6.2.1.5
   ADP + Orthophosphate + Succinyl-CoA <-> ATP + Succinate + CoA  (cytoplasm)
   Genes: PROKKA_01888 and PROKKA_01889

2. succinyl-CoA:acetate CoA-transferase, EC 2.8.3.18
   Acetate + Succinyl-CoA <-> Acetyl-CoA + Succinate  (cytoplasm)
   Genes: PROKKA_01414

3. acetyl-CoA:phosphate acetyltransferase, EC 2.3.1.8
   Acetyl-CoA + Orthophosphate <-> Acetyl phosphate + CoA  (cytoplasm)
   Genes: PROKKA_00635

4. ATP:acetate phosphotransferase, EC 2.7.2.1, 2.7.2.15
   Acetyl phosphate + ADP -> Acetate + ATP  (cytoplasm)
   Genes: PROKKA_00634

5. Acetate:CoA ligase (AMP-forming), EC 6.2.1.1
   ATP + Acetate + CoA -> AMP + Diphosphate + Acetyl-CoA  (cytoplasm)
   Genes: PROKKA_02495 or PROKKA_01207 or PROKKA_00999

6. Acetyl-CoA:oxaloacetate C-acetyltransferase (thioester-hydrolysing), EC 2.3.3.1
   Acetyl-CoA + H2O + Oxaloacetate -> CoA + Citrate  (cytoplasm)
   Genes: PROKKA_01880 or PROKKA_01030

7. citrate hydroxymutase, EC 4.2.1.3
   Citrate <-> Isocitrate  (cytoplasm)
   Genes: PROKKA_00585 or PROKKA_02514 or PROKKA_01029

8. Isocitrate:NADP+ oxidoreductase (decarboxylating), EC 1.1.1.42
   Isocitrate + NADP+ -> NADPH + 2-Oxoglutarate + CO2 + H+  (cytoplasm)
   Genes: PROKKA_02091 or PROKKA_02093

9. L-Alanine:2-oxoglutarate aminotransferase, EC 2.6.1.2
   2-Oxoglutarate + L-Alanine <-> Pyruvate + L-Glutamate  (cytoplasm)
   Genes: PROKKA_03209

10. ATP:pyruvate,water phosphotransferase, EC 2.7.9.2
   ATP + Pyruvate + H2O -> AMP + Phosphoenolpyruvate + Orthophosphate  (cytoplasm)
   Genes: PROKKA_02477

11. 2-phospho-D-glycerate hydro-lyase (phosphoenolpyruvate-forming), EC 4.2.1.11
   2-Phospho-D-glycerate <-> Phosphoenolpyruvate + H2O  (cytoplasm)
   Genes: PROKKA_02736

12. L-Aspartate:2-oxoglutarate aminotransferase, EC 2.6.1.1
   Oxaloacetate + L-Glutamate <-> L-Aspartate + 2-Oxoglutarate  (cytoplasm)
   Genes: PROKKA_02062

13. 3-Phosphoserine:2-oxoglutarate aminotransferase, EC 2.6.1.52
   3-Phosphonooxypyruvate + L-Glutamate -> 2-Oxoglutarate + O-Phospho-L-serine  (cytoplasm)
   Genes: PROKKA_01986

14. O-Phospho-L-serine phosphohydrolase, EC 3.1.3.3
   O-Phospho-L-serine + H2O -> Orthophosphate + L-Serine  (cytoplasm)
   Genes: PROKKA_01285 or PROKKA_01819

15. L-serine ammonia-lyase, EC 4.3.1.17, 4.3.1.19
   L-Serine -> Pyruvate + Ammonia  (cytoplasm)
   Genes: PROKKA_02158 or PROKKA_03664 or PROKKA_01802 or PROKKA_02716

16. Acetyl-CoA:L-serine O-acetyltransferase, EC 2.3.1.30
   L-Serine + Acetyl-CoA -> CoA + O-Acetyl-L-serine  (cytoplasm)
   Genes: PROKKA_03214 or PROKKA_03269

17. O3-acetyl-L-serine:hydrogen-sulfide 2-amino-2-carboxyethyltransferase, EC 2.5.1.47, 2.5.1.65
   O-Acetyl-L-serine + Hydrogen sulfide -> L-Cysteine + Acetate  (cytoplasm)
   Genes: PROKKA_00566 or PROKKA_00932

18. 5,10-Methylenetetrahydrofolate:glycine hydroxymethyltransferase, EC 2.1.2.1
   Tetrahydrofolate + L-Serine + H2O <-> Glycine + 5,10-Methylenetetrahydrofolate  (cytoplasm)
   Genes: PROKKA_02319

19. glycine synthase, EC 1.4.4.2, 1.8.1.4, 2.1.2.10
   NAD+ + Glycine + Tetrahydrofolate <-> NADH + CO2 + Ammonia + H+ + 5,10-Methylenetetrahydrofolate  (cytoplasm)
   Genes: PROKKA_03126

20. 5,10-methylenetetrahydrofolate:NADP+ oxidoreductase, EC 1.5.1.5
   5,10-Methylenetetrahydrofolate + NADP+ <-> 5,10-Methenyltetrahydrofolate + NADPH  (cytoplasm)
   Genes: PROKKA_01925

21. 5,10-Methenyltetrahydrofolate 5-hydrolase (decyclizing), EC 3.5.4.9
   5,10-Methenyltetrahydrofolate + H2O -> 10-Formyltetrahydrofolate + H+  (cytoplasm)
   Genes: PROKKA_01925

22. isocitrate glyoxylate-lyase (succinate-forming), EC 4.1.3.1
   Isocitrate -> Succinate + Glyoxylate  (cytoplasm)
   Genes: PROKKA_00270

23. acetyl-CoA:glyoxylate C-acetyltransferase (thioester-hydrolysing, carboxymethyl-forming), EC 2.3.3.9
   Acetyl-CoA + Glyoxylate + H2O -> (S)-Malate + CoA  (cytoplasm)
   Genes: PROKKA_03077

24. (S)-malate:NAD+ oxidoreductase (decarboxylating), EC 1.1.1.38, 1.1.1.39
   (S)-Malate + NAD+ -> Pyruvate + CO2 + NADH + H+  (cytoplasm)
   Genes: PROKKA_00964 or PROKKA_02211

25. (S)-Malate:NADP+ oxidoreductase(oxaloacetate-decarboxylating), EC 1.1.1.40
   (S)-Malate + NADP+ -> Pyruvate + CO2 + NADPH + H+  (cytoplasm)
   Genes: PROKKA_00964 or PROKKA_02211

26. (S)-malate:NAD+ oxidoreductase, EC 1.1.1.37, 1.1.1.299
   (S)-Malate + NAD+ <-> NADH + Oxaloacetate + H+  (cytoplasm)
   Genes: PROKKA_01623

27. (S)-malate hydro-lyase (fumarate-forming), EC 4.2.1.2
   Fumarate + H2O <-> (S)-Malate  (cytoplasm)
   Genes: PROKKA_02635 or PROKKA_00636

28. Acetyl-CoA:carbon-dioxide ligase (ADP-forming), EC 6.4.1.2
   Acetyl-CoA + ATP + HCO3- -> Malonyl-CoA + ADP + Orthophosphate  (cytoplasm)
   Genes: (PROKKA_02610 or PROKKA_01722 or PROKKA_02609 or PROKKA_00534) and (PROKKA_03741 or PROKKA_02609 or PROKKA_03601)

29. S-Formylglutathione hydrolase, EC 3.1.2.12
   H2O + S-Formylglutathione -> Glutathione + Formate  (cytoplasm)
   Genes: PROKKA_00496

30. formate:NAD+ oxidoreductase, EC 1.2.1.2
   Formate + NAD+ -> CO2 + NADH + H+  (cytoplasm)
   Genes: PROKKA_01960

31. D-Ribose-5-phosphate aldose-ketose-isomerase, EC 5.3.1.6
   D-Ribulose 5-phosphate <-> D-Ribose 5-phosphate  (cytoplasm)
   Genes: PROKKA_02717

32. ATP:D-ribose-5-phosphate diphosphotransferase, EC 2.7.6.1
   D-Ribose 5-phosphate + ATP -> 5-Phospho-alpha-D-ribose 1-diphosphate + AMP  (cytoplasm)
   Genes: PROKKA_02850 or PROKKA_00366

33. sedoheptulose-7-phosphate:D-glyceraldehyde-3-phosphate glycolaldehyde transferase, EC 2.2.1.1
   D-Ribose 5-phosphate + D-Xylulose 5-phosphate <-> D-Glyceraldehyde 3-phosphate + Sedoheptulose 7-phosphate  (cytoplasm)
   Genes: PROKKA_03138 or (PROKKA_00233 and PROKKA_00232)

34. D-glyceraldehyde 3-phosphate:NADP+ oxidoreductase, EC 1.2.1.9
   H2O + NADP+ + D-Glyceraldehyde 3-phosphate -> NADPH + H+ + 3-Phospho-D-glycerate  (cytoplasm)
   Genes: PROKKA_00629

35. ATP:3-phospho-D-glycerate 1-phosphotransferase, EC 2.7.2.3
   3-Phospho-D-glyceroyl phosphate + ADP <-> 3-Phospho-D-glycerate + ATP  (cytoplasm)
   Genes: PROKKA_03114

36. 3-Phospho-D-glycerate:NAD+ 2-oxidoreductase, EC 1.1.1.95
   3-Phospho-D-glycerate + NAD+ -> NADH + 3-Phosphonooxypyruvate + H+  (cytoplasm)
   Genes: PROKKA_01492

37. D-phosphoglycerate 2,3-phosphomutase, EC 5.4.2.11, 5.4.2.12
   3-Phospho-D-glycerate <-> 2-Phospho-D-glycerate  (cytoplasm)
   Genes: PROKKA_00892

38. D-glyceraldehyde-3-phosphate:NAD+ oxidoreductase (phosphorylating), EC 1.2.1.12, 1.2.1.59
   D-Glyceraldehyde 3-phosphate + Orthophosphate + NAD+ <-> NADH + 3-Phospho-D-glyceroyl phosphate + H+  (cytoplasm)
   Genes: PROKKA_02069 or PROKKA_03429

39. D-glyceraldehyde-3-phosphate aldose-ketose-isomerase, EC 5.3.1.1
   Glycerone phosphate <-> D-Glyceraldehyde 3-phosphate  (cytoplasm)
   Genes: PROKKA_00796

40. beta-D-fructose-1,6-bisphosphate D-glyceraldehyde-3-phosphate-lyase (glycerone-phosphate-forming), EC 4.1.2.13
   beta-D-Fructose 1,6-bisphosphate <-> D-Glyceraldehyde 3-phosphate + Glycerone phosphate  (cytoplasm)
   Genes: PROKKA_03112

41. sedoheptulose-7-phosphate:D-glyceraldehyde-3-phosphate glyceronetransferase, EC 2.2.1.2
   D-Glyceraldehyde 3-phosphate + Sedoheptulose 7-phosphate <-> D-Erythrose 4-phosphate + beta-D-Fructose 6-phosphate  (cytoplasm)
   Genes: PROKKA_02584

42. beta-D-Fructose 6-phosphate:D-glyceraldehyde-3-phosphate glycolaldehyde transferase, EC 2.2.1.1
   D-Xylulose 5-phosphate + D-Erythrose 4-phosphate <-> beta-D-Fructose 6-phosphate + D-Glyceraldehyde 3-phosphate  (cytoplasm)
   Genes: PROKKA_03138 or (PROKKA_00233 and PROKKA_00232)

43. alpha-D-Glucose 6-phosphate ketol-isomerase, EC 5.3.1.9
   alpha-D-Glucose 6-phosphate <-> beta-D-Fructose 6-phosphate  (cytoplasm)
   Genes: PROKKA_01040

44. butanoyl-CoA:electron-transfer flavoprotein 2,3-oxidoreductase, EC 1.3.3.6, 1.3.8.1, 1.3.8.7, 1.3.99.-
   FAD + Butanoyl-CoA <-> Crotonoyl-CoA + FADH2  (cytoplasm)
   Genes: PROKKA_02811

45. (S)-3-hydroxybutanoyl-CoA hydro-lyase, EC 4.2.1.17
   (S)-3-Hydroxybutanoyl-CoA <-> Crotonoyl-CoA + H2O  (cytoplasm)
   Genes: PROKKA_00996 or PROKKA_00568 or PROKKA_03338 or PROKKA_03672 or PROKKA_03728 or PROKKA_03089 or PROKKA_01638 or PROKKA_02023 or PROKKA_03742 or PROKKA_03721 or PROKKA_03671 or PROKKA_00204 or PROKKA_00821 or PROKKA_00997

46. D-Ribulose-5-phosphate 3-epimerase, EC 5.1.3.1
   D-Ribulose 5-phosphate <-> D-Xylulose 5-phosphate  (cytoplasm)
   Genes: PROKKA_00494

47. ATP:D-Gluconate 6-phosphotransferase, EC 2.7.1.12
   D-Gluconic acid + ATP -> 6-Phospho-D-gluconate + ADP  (cytoplasm)
   Genes: PROKKA_00630

48. 6-Phospho-D-gluconate hydro-lyase(2-dehydro-3-deoxy-6-phospho-D-gluconate-forming), EC 4.2.1.12
   6-Phospho-D-gluconate -> 2-Dehydro-3-deoxy-6-phospho-D-gluconate + H2O  (cytoplasm)
   Genes: PROKKA_00633

49. 2-dehydro-3-deoxy-6-phospho-D-gluconate D-glyceraldehyde-3-phosphate-lyase (pyruvate-forming), EC 4.1.2.14, 4.1.2.55
   2-Dehydro-3-deoxy-6-phospho-D-gluconate -> Pyruvate + D-Glyceraldehyde 3-phosphate  (cytoplasm)
   Genes: PROKKA_00632

50. Propanoyl-CoA:carbon-dioxide ligase (ADP-forming), EC 6.4.1.3
   ATP + Propanoyl-CoA + HCO3- -> ADP + Orthophosphate + (S)-Methylmalonyl-CoA  (cytoplasm)
   Genes: PROKKA_01636

51. (S)-3-Hydroxybutanoyl-CoA:NAD+ oxidoreductase, EC 1.1.1.35
   (S)-3-Hydroxybutanoyl-CoA + NAD+ <-> Acetoacetyl-CoA + NADH + H+  (cytoplasm)
   Genes: PROKKA_03590 or PROKKA_02492 or PROKKA_00821

52. (S)-3-Hydroxybutanoyl-CoA:NADP+ oxidoreductase, EC 1.1.1.157
   (S)-3-Hydroxybutanoyl-CoA + NADP+ <-> Acetoacetyl-CoA + NADPH + H+  (cytoplasm)
   Genes: PROKKA_03726 or PROKKA_03673

53. 3-Hydroxypropionyl-CoA hydro-lyase, EC 4.2.1.17, 4.2.1.116
   3-Hydroxypropionyl-CoA <-> Propenoyl-CoA + H2O  (cytoplasm)
   Genes: PROKKA_00997 or PROKKA_00568 or PROKKA_03338 or PROKKA_03672 or PROKKA_03728 or PROKKA_03089 or PROKKA_01638 or PROKKA_02023 or PROKKA_03742 or PROKKA_03721 or PROKKA_03671 or PROKKA_00204 or PROKKA_00996 or PROKKA_00821

54. 3-hydroxypropionate:NADP+ oxidoreductase, EC 1.1.1.298, 1.1.1.-
   NADP+ + 3-Hydroxypropanoate <-> NADPH + H+ + 3-Oxopropanoate  (cytoplasm)
   Genes: PROKKA_02055

55. 3-Oxopropanoate:NAD+ oxidoreductase (decarboxylating, CoA-acetylating), EC 1.2.1.18, 1.2.1.27
   3-Oxopropanoate + CoA + NAD+ -> Acetyl-CoA + CO2 + NADH + H+  (cytoplasm)
   Genes: PROKKA_02391 or PROKKA_01001

Subsystem: Carbon metabolism